CPD-17732 (cpd36634) in ModelSEED biochemistry

formula C32H56N3O9PR2S, charge 0; SMILES *[NH2+][C@@H](COP(=O)([O-])OCC(C)(C)[C@@H](O)C(=O)NCCC(=O)NCCSC(=O)CCCCCCC/C=C\C/C=C\CCCCC)C(*)=O

Synonyms: a linoleyl-ACP; a linoleyl-[acp]

MetaCyc CPD-17732

Formed in:
- ACP + linoleyl-AMP <=> AMP + H+ + CPD-17732 (rxn45619)
Consumed in:
- ATP + Ornithine + CPD-17732 <=> ADP + Phosphate + H+ + CPD-17733 (rxn47385)